Text mining of the figure suggests these Homo sapiens genes: NRAS, KRAS, HRAS

Caption: Biosynthetic pathway leading to rosmarinic acid formation in Coleus blumei , . PAL: phenylalanine ammonia lyase; C4H: cinnamic acid 4-hydroxylase; 4CL: 4-coumaric acid CoA-ligase; TAT: tyrosine aminotransferase; HPPR: hydroxyphenylpyruvate reductase; RAS: rosmarinic acid synthase (4-coumaroyl-CoA:4′-hydroxyphenyllactic acid 4-coumaroyltransferase); 3- and 3′-hydroxylation can be catalyzed by cytochrome P450-monooxygenase.
Paper: A tyrosine aminotransferase involved in rosmarinic acid biosynthesis in Prunella vulgaris L. Mei Ru, et al. Sci Rep. 2017;7:4892. PMC5501851, F1
Pathway figure: Biosynthetic pathway leading to rosmarinic acid formation in Coleus blumei ,
